MNXR113850: NADH oxidase H2O forming

Reaction: 2 NADH + 2 H(+) + O2 = 2 NAD(+) + 2 H2O
Mass and charge balanced.
Compounds:
- NADH (MNXM10; chebi:57945), C21H27N7O14P2, charge -2, SMILES NC(=O)C1=CN([C@@H]2O[C@H](COP(=O)([O-])OP(=O)([O-])OC[C@H]3O[C@@H](N4C=NC5=C4N=CN=C5N)[C@H](O)[C@@H]3O)[C@@H](O)[C@H]2O)C=CC1
- H(+) (MNXM1; mnx:PROTON), H, charge 1, SMILES [H+]
- O2 (MNXM735438; chebi:15379), O2, charge 0, SMILES O=O
- NAD(+) (MNXM8; chebi:57540), C21H26N7O14P2, charge -1, SMILES NC(=O)C1=CC=C[N+]([C@@H]2O[C@H](COP(=O)([O-])OP(=O)([O-])OC[C@H]3O[C@@H](N4C=NC5=C4N=CN=C5N)[C@H](O)[C@@H]3O)[C@@H](O)[C@H]2O)=C1
- H2O (WATER; mnx:WATER), H2O, charge 0, SMILES [H]O[H]
EC numbers: 1.1.1; 1.14.13.7 (phenol 2-monooxygenase (NADPH)); 1.3.98.1 (dihydroorotate oxidase (fumarate)); 1.6.3.2 (NAD(P)H oxidase (H2O-forming)); 1.6.3.4 (NADH oxidase (H2O-forming)); 1.6.99.3 (Deleted entry)

The same reaction in each source database:
- BiGG NOX2 (NADH oxidase H2O forming): 2 H2O H2O + 2 Nicotinamide adenine dinucleotide = 2 H+ + 2 Nicotinamide adenine dinucleotide - reduced + O2 O2
- KEGG R10517 (NADH:oxygen oxidoreductase (H2O-forming)): 2 NADH + 2 H+ + Oxygen <=> 2 NAD+ + 2 H2O
- MetaCyc RXN-14692: 2 NADH + 2 H+ + dioxygen => 2 NAD+ + 2 H2O
- Rhea 37799: 2 NADH + O2 + 2 H(+) = 2 NAD(+) + 2 H2O
- SABIO-RK 334: 2 NADH + 2 H+ + O2 = 2 NAD+ + 2 H2O
- ModelSEED rxn13771 (NADH:oxygen oxidoreductase (H2O-forming)): 2 NADH + O2 + 2 H+ = 2 H2O + 2 NAD
